5-hydroxytryptamine receptor 4 (HTR4, UniProt Q13639)

Organism: Homo sapiens

Reactions it takes part in
5-hydroxytryptamine receptor 4 + Guanosine triphosphate => 5-hydroxytryptamine receptor 4 + Guanosine diphosphate + Guanine nucleotide-binding protein gamma-beta + Guanine nucleotide-binding protein alpha; catalysed by Guanine nucleotide-binding protein alpha-beta-gamma

Function
This is one of the several different receptors for 5- hydroxytryptamine (serotonin), a biogenic hormone that functions as a neurotransmitter, a hormone, and a mitogen. The activity of this receptor is mediated by G proteins that stimulate adenylate cyclase